Drug group: Bleomycin
KEGG drug group DG00705

[Members]
D07535  Bleomycin (INN)
D02177  Bleomycin sulfate (JP19/USP)  <JP/US>
D03229  Bleomycin hydrochloride (JP19)  <JP>

[Comment]
ATC code: L01DC01
